Plasmodium manipulates the expression of host long non-coding RNA during red blood cell intracellular infection
Plasmodium manipulates the expression of host long non-coding RNA during red blood cell intracellular infection. Guang Chen, et al. Parasit Vectors. 2022;15:182. PMC9148527, F4

Target-immunity relative network analysis of specific lncRNAs in BALB/c mice infected with P.y17XL. a Signaling pathway associated with malaria, b TGF-β signaling pathway

Candidate Homo sapiens genes, from OCR of the figure and alias matching: 100187907, FST, HGF, CD81, IFNG, TNF, LTBP1, DBP, BAMBI, GYPA, TH, TGFBR1, NODAL, RAE1, GPI, RHOA, SMAD6, SMAD7, SMAD2, SMAD3, TLR2, TLR4, RBX1, CUL1, SKP1, SMAD4, SP1, CD4
Candidate Mus musculus genes, from OCR of the figure and alias matching: Fst, Hgf, Cd81, Ifng, Tnf, Dbp, Bambi, Gypa, Th, Tgfbr1, Nodal, Rae1, hb, Rhoa, Smad6, Smad7, Smad2, Smad3, Tlr2, Tlr4, Rbx1, Cul1, Skp1, tu, Smad4, Sp1, Cd4
